Secologanin biosynthesis: steps and enzymes across species

Class: Alkaloid biosynthesis. Curated in 1 organisms.

Members:
- Secologanin synthase 1 (EC 1.14.19.62), 1 protein: loganin + reduced [NADPH--hemoprotein reductase] + O2 = secologanin + oxidized [NADPH--hemoprotein reductase] + 2 H2O + H(+); secologanin + reduced [NADPH--hemoprotein reductase] + O2 = secoxyloganin + oxidized [NADPH--hemoprotein reductase] + H2O + 2 H(+)
